alpha-Linolenoyl-CoA (cpd14883) in ModelSEED biochemistry

formula C39H60N7O17P3S, charge -4, mass 1024.0; SMILES CC/C=C\C/C=C\C/C=C\CCCCCCCC(=O)SCCNC(=O)CCNC(=O)[C@H](O)C(C)(C)COP(=O)([O-])OP(=O)([O-])OC[C@H]1O[C@@H](n2cnc3c(N)ncnc32)[C@H](O)[C@@H]1OP(=O)([O-])[O-]; InChIKey OMKFKBGZHNJNEX-PQBHNYBOSA-J

Synonyms: (9Z,12Z,15Z)-Octadecatrienoyl-CoA; (9Z,12Z,15Z)-octadecatrienoyl-CoA; (9Z,12Z,15Z)-octadecatrienoyl-CoA(4-); (9Z,12Z,15Z)-octadecatrienoyl-coenzyme A(4-); (omega-3)-linolenoyl-CoA(4-); 18:3delta9,12,15; 3'-phosphonatoadenosine 5'-{3-[(3R)-3-hydroxy-2,2-dimethyl-4-({3-[(2-{[(9Z,12Z,15Z)-octadeca-9,12,15-trienoyl]sulfanyl}ethyl)amino]-3-oxopropyl}amino)-4-oxobutyl] diphosphate}; 9cis,12cis,15cis-octadecatrienoyl-CoA(4-)

KEGG C16162; MetaCyc LINOLENOYL-COA; ChEBI 74034; BiGG lnlncacoa

Formed in:
- ATP + CoA + alpha-Linolenic acid, C18:3, n-3 <=> PPi + AMP + alpha-Linolenoyl-CoA (rxn34754)
- O2 + 2 H+ + Linoleoyl-CoA + 2 FERROCYTOCHROME-B5 <=> 2 H2O + alpha-Linolenoyl-CoA + 2 FERRICYTOCHROME-B5 (rxn48490)
- O2 + 2 H+ + Linoleoyl-CoA + Donor-H2 <=> 2 H2O + alpha-Linolenoyl-CoA + Sulfur-Acceptors (rxn50564)
- O2 + 2 H+ + Linoleoyl-CoA + 2 Fe(II)-[cytochrome b5] <=> 2 H2O + alpha-Linolenoyl-CoA + 2 Fe(III)-[cytochrome b5] (rxn56005)
Consumed in:
- O2 + AH2 + alpha-Linolenoyl-CoA <=> 2 H2O + A + Stearidonoyl-CoA (rxn07723, EC 1.14.19.3)
- H2O + alpha-Linolenoyl-CoA => CoA + H+ + Linolenate (rxn11713, EC 3.1.2.2)
- PPi + AMP + alpha-Linolenoyl-CoA <=> ATP + CoA + Linolenate (rxn20045, EC 6.2.1.3)
- 2 NADPH + 3 H+ + Malonyl-CoA + alpha-Linolenoyl-CoA => H2O + 2 NADP + CoA + CO2 + (11Z,14Z,17Z)-icosa-11,14,17-trienoyl-CoA (rxn22044, EC 2.3.1.119)
- ACP + alpha-Linolenoyl-CoA <=> CoA + a linolenoyl [acp] (rxn23295)
- H2O + alpha-Linolenoyl-CoA <=> CoA + H+ + alpha-Linolenic acid, C18:3, n-3 (rxn34623)
- H+ + Malonyl-CoA + alpha-Linolenoyl-CoA <=> CoA + CO2 + 3-oxo-eicosatrienoyl-CoA (rxn44578)
- O2 + 2 H+ + alpha-Linolenoyl-CoA + 2 FERROCYTOCHROME-B5 <=> 2 H2O + Stearidonoyl-CoA + 2 FERRICYTOCHROME-B5 (rxn45123)
- O2 + 2 H+ + alpha-Linolenoyl-CoA + Donor-H2 <=> 2 H2O + Stearidonoyl-CoA + Sulfur-Acceptors (rxn50565)
- Cholesterol + alpha-Linolenoyl-CoA <=> CoA + 18:3 cholesteryl ester (rxn52323)
- O2 + 2 H+ + alpha-Linolenoyl-CoA + 2 Fe(II)-[cytochrome b5] <=> 2 H2O + Stearidonoyl-CoA + 2 Fe(III)-[cytochrome b5] (rxn52410)
- Glycerophosphocholine + alpha-Linolenoyl-CoA <=> CoA + (9Z,12Z,15Z-octadecatrienoyl)-sn-glycero-3-phosphocholine (rxn54038)
- 1-Oleoylglycerophosphocholine + alpha-Linolenoyl-CoA <=> CoA + 1-(9Z-octadecenoyl)-2-(9Z,12Z,15Z-octadecatrienoyl)-sn-glycero-3-phosphocholine (rxn54090)
- H2O + alpha-Linolenoyl-CoA => Adenosine 3-5-bisphosphate + 2 H+ + S-(9Z,12Z,15Z-octadecatrienoyl)-4'-phosphopantetheine (rxn56338)
- alpha-Linolenoyl-CoA + 1,2-dihexanoylglycerol <=> CoA + 1,2-dihexanoyl-3-(9Z,12Z,15Z-octadecatrienoyl)-glycerol (rxn56488)